Organism: Homo sapiens
Cofactors: Iron
EC: 1.13.11.5

Reactions catalysed:
Homogentisic acid + Oxygen => Maleylacetoacetic acid

Enzyme or complex: Homogentisate 1,2-dioxygenase (HGD, UniProt Q93099)